A compound

[Properties]
* Formula: C6H6O4
* Exact mass: 142.0266
* Mol weight: 142.11

[Reactions]
* this compound + H2O <=> 3-Oxoadipate (R02991, EC 3.1.1.24)
* 2-Carboxy-2,5-dihydro-5-oxofuran-2-acetate <=> this compound + CO2 (R03470, EC 4.1.1.44)
* 2,5-Dihydro-5-oxofuran-2-acetate <=> this compound (R04260, EC 5.3.3.4)
* (S)-5-Oxo-2,5-dihydrofuran-2-acetate <=> this compound (R06990, EC 5.3.3.4)

[Pathways]
* Benzoate degradation (map00362)
* Metabolic pathways (map01100)
* Microbial metabolism in diverse environments (map01120)
* Degradation of aromatic compounds (map01220)

[Modules]
* Catechol ortho-cleavage, catechol => 3-oxoadipate (M00568)

This compound is 2-Oxo-2,3-dihydrofuran-5-acetate.
KEGG compound C03586
Also called: 3-Oxoadipate enol-lactone; 4,5-Dihydro-5-oxofuran-2-acetate; 5-Oxo-4,5-dihydrofuran-2-acetate

[Cross-references]
* PubChem: 6377
* KNApSAcK: C00007489
* NIKKAJI: J937.928B
